Organism: Humulus lupulus (European hop)

Sub-pathway: L-valine from pyruvate
Step 4 of 4: Branched-chain amino acid aminotransferase 1, mitochondrial, gene BCAT1, UniProt K7QKH1, EC 2.6.1.42
  L-isoleucine + 2-oxoglutarate = (S)-3-methyl-2-oxopentanoate + L-glutamate [RHEA:24801] PMID:23347725
  L-leucine + 2-oxoglutarate = 4-methyl-2-oxopentanoate + L-glutamate [RHEA:18321] PMID:23347725
  L-valine + 2-oxoglutarate = 3-methyl-2-oxobutanoate + L-glutamate [RHEA:24813] PMID:23347725
  Cofactors: pyridoxal 5'-phosphate
  Location: Mitochondrion
  Evidence for the pathway: curator inference
Step 4 of 4: Branched-chain amino acid aminotransferase 2, chloroplastic, gene BCAT2, UniProt K7QHS5, EC 2.6.1.42
  L-isoleucine + 2-oxoglutarate = (S)-3-methyl-2-oxopentanoate + L-glutamate [RHEA:24801] PMID:23347725
  L-leucine + 2-oxoglutarate = 4-methyl-2-oxopentanoate + L-glutamate [RHEA:18321] PMID:23347725
  L-valine + 2-oxoglutarate = 3-methyl-2-oxobutanoate + L-glutamate [RHEA:24813] PMID:23347725
  Cofactors: pyridoxal 5'-phosphate
  Location: Plastid, chloroplast
  Function: Converts 2-oxo acids to branched-chain amino acids. Shows no kinetic preferences corresponding to anabolic or catabolic functions, but likely involved in BCAA biosynthesis.
  Evidence for the pathway: curator inference

Pathway: L-valine biosynthesis (amino-acid biosynthesis) in Humulus lupulus (European hop).
